SynGO synapse annotation of Myo5b
GO-CAM causal activity model. Organism: Rattus norvegicus.
Rationale: Fig.6: - MyoVb is Required for LTP-Induced Spine Exocytosis. Tested with optical physiology using a TfR-superecliptic pHluorin. - Disrupting MyoVb Prevents Both AMPA Receptor Delivery and Spine Growth Following LTP Stimuli. Tested with optical physiology using a GluR1-superecliptic pHluorin. 3/11/2017 Pim - I have decided against functionally linking role in RE-localization to the the observed phenomena of AMPAR insertion and spine morphology since not directly shown in paper.. Experimental description: M&M: Hippocampal neuron cultures were prepared from E18 rat embryos co-IPs of endogenous proteins were done from whole rat brains Electrophysiology was done in brain slices from MyoVb Y119G transgenic mice or wild type FVB mice (Charles River) 3/11/2017 Pim -Experiments in Fig.6 are with rat neurons
Gene products: Myo5b

Annotated activities:
1. activity of Myo5b [RNAi, cell-based assay, genetically encoded fluorescent electrophysiology assay, over expression analysis: PMID 18984164]
   part of: neurotransmitter receptor transport, endosome to plasma membrane (occurs in glutamatergic synapse (part of hippocampal formation)) [PMID 18984164]